References for The Unknown IT-2 (UIT2) Family (TC 9.B.49)
=========================================================

Lolkema, J.S. (2006). Domain structure and pore loops in the 2-hydroxycarboxylate transporter family. J. Mol. Microbiol. Biotechnol. 11: 318-325.
Lolkema, J.S. and D.-J. Slotboom. (2003). Classification of 29 families of secondary transport proteins into a single structural class using hydropathy profile analysis. J. Mol. Biol. 327: 901-909.
Prakash, S., G. Cooper, S. Singhi, and M.H. Saier, Jr. (2003). The ion transporter superfamily. Biochim. Biophys. Acta 1618: 79-92.
Rabus, R., D.L. Jack, D.J. Kelly and M.H. Saier, Jr. (1999). TRAP transporters: an ancient family of extracytoplasmic solute-receptor-dependent secondary active transporters. Microbiology 145: 3431-3445.